L-tryptophan biosynthesis in Phenylobacterium zucineum (strain HLK1)

Class: Amino-acid biosynthesis

Sub-pathway: L-tryptophan from chorismate
Step 2 of 5: Anthranilate phosphoribosyltransferase, gene trpD (PHZ_c1760), UniProt B4RBX4, EC 2.4.2.18
  N-(5-phospho-beta-D-ribosyl)anthranilate + diphosphate = 5-phospho-alpha-D-ribose 1-diphosphate + anthranilate [RHEA:11768]
  Cofactors: Mg(2+)
  Function: Catalyzes the transfer of the phosphoribosyl group of 5-phosphorylribose-1-pyrophosphate (PRPP) to anthranilate to yield N-(5'-phosphoribosyl)-anthranilate (PRA).
  Evidence for the pathway: by sequence model
Step 4 of 5: Indole-3-glycerol phosphate synthase, gene trpC (PHZ_c1761), UniProt B4RBX5, EC 4.1.1.48
  1-(2-carboxyphenylamino)-1-deoxy-D-ribulose 5-phosphate + H(+) = (1S,2R)-1-C-(indol-3-yl)glycerol 3-phosphate + CO2 + H2O [RHEA:23476]
  Evidence for the pathway: by sequence model
Step 5 of 5: Tryptophan synthase alpha chain, gene trpA (PHZ_c0196), UniProt B4RCL1, EC 4.2.1.20
  (1S,2R)-1-C-(indol-3-yl)glycerol 3-phosphate + L-serine = D-glyceraldehyde 3-phosphate + L-tryptophan + H2O [RHEA:10532]
  Evidence for the pathway: by sequence model
Step 5 of 5: Tryptophan synthase beta chain, gene trpB (PHZ_c0195), UniProt B4RCL0, EC 4.2.1.20
  (1S,2R)-1-C-(indol-3-yl)glycerol 3-phosphate + L-serine = D-glyceraldehyde 3-phosphate + L-tryptophan + H2O [RHEA:10532]
  Cofactors: pyridoxal 5'-phosphate
  Evidence for the pathway: by sequence model
